PARP14 (Homo sapiens): relations recorded in HumanCyc
The pairs below are inferred automatically from reactions and complexes. Any citations are for those, not for the pair itself.

PARP14 catalyses a step that precedes the step catalysed by NAMPT [PMID 8289818, 15674325, 16783377, 22701565, 23230272, 29199039 and 1 more]; NNMT [PMID 8182091, 8575745, 15674325, 17641676, 22701565, 23230272 and 3 more].
PARP14 controls production of nicotinamide [PMID 15674325, 22701565, 23230272, 29199039, 32029454].